Pathway figure: Juniperus communis extract ameliorates lipopolysaccharide‐induced acute kidney injury through the adenosine monophosphate–activated protein kinase pathway
Paper: Juniperus communis extract ameliorates lipopolysaccharide‐induced acute kidney injury through the adenosine monophosphate–activated protein kinase pathway. Ta‐Chin Lin, et al. Food Sci Nutr. 2022 Oct;10(10):3405-3414. PMC9548363, F8
Text mining of the figure suggests these Homo sapiens genes: TLR4, CCL2, IL1B

Caption: Hypothetical mechanism of the protective effect of JCo extract against LPS. LPS exposure leads to NFκB‐mediated inflammatory response, which increases TNF‐α and IL‐1β expression. JCo extract may reduce inflammatory mediators and oxidative stress through the activation of the AMPK pathway
